Cadaverine
Homo sapiens, Comparative Toxicogenomics Database, MeSH D002103

Interactions in context:
- Cadaverine binds to and results in increased activity of HRH4 protein (PMID 31378678)
- [Cadaverine binds to TEMPO] inhibits the reaction [MPO protein results in increased chemical synthesis of Hypochlorous Acid] (PMID 34085520)
- [Cadaverine binds to TEMPO] inhibits the reaction [MPO protein results in increased degradation of Hydrogen Peroxide] (PMID 34085520)
- [Cadaverine binds to TEMPO] inhibits the reaction [MPO protein results in increased oxidation of Nitric Oxide] (PMID 34085520)
- Heparin inhibits the reaction [[Cadaverine binds to TEMPO] inhibits the reaction [MPO protein results in increased chemical synthesis of Hypochlorous Acid]] (PMID 34085520)

Effects on cell and tissue processes:
- [Cadaverine binds to TEMPO] inhibits the reaction [MPO protein results in increased reactive nitrogen species metabolic process], in Cell-Free System (PMID 34085520)
- [Cadaverine binds to TEMPO] inhibits the reaction [[MPO protein results in increased reactive nitrogen species metabolic process] which results in increased abundance of 3-nitrotyrosine], in Cell-Free System (PMID 34085520)
